Pathway figure: Recent Advances in Pepper Fruit Glossiness
Paper: Recent Advances in Pepper Fruit Glossiness. Zongjun Li, et al. Genes (Basel). 2025 Nov;16(11). PMC12652994, F8

Caption: Carotenoid biosynthesis pathway
